Egln3 (MGI:MGI:1932288)
Organism: Mus musculus
Type: Gene Ontology causal activity model

Annotated activities:
- Egln3 has 2-oxoglutarate-dependent dioxygenase activity [GO_REF:0000008]
- Egln3 acts causally upstream of or within cellular response to leukemia inhibitory factor [PMID 20439489]
- Egln3 has peptidyl-proline dioxygenase activity; occurs in podocyte [PMID 24030251]